Structures and synthesis of 6-azasteroids
Mce3R Stress-Resistance Pathway Is Vulnerable to Small-Molecule Targeting That Improves Tuberculosis Drug Activities. Xinxin Yang, et al. ACS Infect Dis. 2019 Jul 12;5(7):1239-1251. PMC6630528, F1

Structures and synthesis of 6-azasteroids. Key intermediate 1 was prepared as described in the literature− and subjected to further elaboration as shown.
